Dihydrofolate reductase (folA, PA0350)

Organism: Pseudomonas aeruginosa PAO1
General function: Involved in dihydrofolate reductase activity
Specific function: Key enzyme in folate metabolism. Catalyzes an essential reaction for de novo glycine and purine synthesis, and for DNA precursor synthesis

Reactions:
Dihydrofolic acid + NADP => Folic acid + NADPH + Hydrogen ion
Dihydrofolic acid + NADPH + Hydrogen ion => Tetrahydrofolic acid + NADP
7,8-dihydrofolate monoglutamate + Hydrogen ion + NADPH + Dihydrofolic acid => NADP + Tetrahydrofolic acid
Folic acid + 2 NADPH + 2 Hydrogen ion => Tetrahydrofolic acid + 2 NADP

Metabolites:
Dihydrofolic acid; Folic acid; Hydrogen ion; NAD; NADH; NADP; NADPH; Tetrahydrofolic acid

Gene Ontology:
Function: binding; catalytic activity; dihydrofolate reductase activity; NADP or NADPH binding; nucleotide binding; oxidoreductase activity; oxidoreductase activity, acting on the CH-NH group of donors; oxidoreductase activity, acting on the CH-NH group of donors, NAD or NADP as acceptor
Process: cellular amino acid and derivative metabolic process; cellular amino acid metabolic process; cellular metabolic process; cellular nitrogen compound metabolic process; glycine biosynthetic process; glycine metabolic process; metabolic process; nitrogen compound metabolic process; nucleobase, nucleoside and nucleotide metabolic process; nucleobase, nucleoside, nucleotide and nucleic acid metabolic process; nucleoside phosphate metabolic process; nucleotide biosynthetic process; nucleotide metabolic process; oxidation reduction; serine family amino acid metabolic process